Equation: 3-O-(alpha-L-fucosyl)-L-threonyl-[EGF-like domain protein] + UDP-N-acetyl-alpha-D-glucosamine = 3-O-(N-acetyl-beta-D-glucosaminyl-(1->3)-alpha-L-fucosyl)-L-threonyl-[EGF-like domain protein] + UDP + H(+)
Left side:
- 3-O-(alpha-L-fucosyl)-L-threonyl-[EGF-like domain protein]: GENERIC:17923; reactive part 3-O-(alpha-L-fucosyl)-L-threonyl residue (CHEBI:189631)
- UDP-N-acetyl-alpha-D-glucosamine [UDP-N-acetyl-α-D-glucosamine(2−)]: CHEBI:57705; formula C17H25N3O17P2, charge -2; SMILES CC(=O)N[C@H]1[C@@H](OP(=O)([O-])OP(=O)([O-])OC[C@H]2O[C@@H](n3ccc(=O)[nH]c3=O)[C@H](O)[C@@H]2O)O[C@H](CO)[C@@H](O)[C@@H]1O
Right side:
- 3-O-(N-acetyl-beta-D-glucosaminyl-(1->3)-alpha-L-fucosyl)-L-threonyl-[EGF-like domain protein]: GENERIC:17922; reactive part 3-O-(N-acetyl-beta-D-glucosaminyl-(1->3)-alpha-L-fucosyl)-L-threonyl residue (CHEBI:189634)
- UDP [UDP(3−)]: CHEBI:58223; formula C9H11N2O12P2, charge -3; SMILES O=c1ccn([C@@H]2O[C@H](COP(=O)([O-])OP(=O)([O-])[O-])[C@@H](O)[C@H]2O)c(=O)[nH]1
- H(+) [hydron]: CHEBI:15378; formula H, charge 1; SMILES [H+]
Reaction SMILES (left to right): *N[C@H](C(*)=O)[C@@H](C)O[C@@H]1O[C@@H](C)[C@@H](O)[C@@H](O)[C@@H]1O.CC(=O)N[C@H]1[C@@H](OP(=O)([O-])OP(=O)([O-])OC[C@H]2O[C@@H](N3C=CC(=O)NC3=O)[C@H](O)[C@@H]2O)O[C@H](CO)[C@@H](O)[C@@H]1O>>*N[C@H](C(*)=O)[C@@H](C)O[C@@H]1O[C@@H](C)[C@@H](O)[C@@H](O[C@@H]2O[C@H](CO)[C@@H](O)[C@H](O)[C@H]2NC(C)=O)[C@@H]1O.O=C1C=CN([C@@H]2O[C@H](COP(=O)([O-])OP(=O)([O-])[O-])[C@@H](O)[C@H]2O)C(=O)N1.[H+]
Status: approved, chemically balanced.

Enzymes curated in Swiss-Prot (19 proteins, 10 organisms):
- Mus musculus (Mouse): Mfng (O09008; experimental; PMID:10935626, PMID:16221665); Rfng (O09009; experimental; PMID:16221665); Lfng (O09010; experimental; PMID:10935626, PMID:16221665)
- Bos taurus (Bovine): LFNG (Q2KJ92; by similarity)
- Danio rerio (Zebrafish) (Brachydanio rerio): mfng (Q5YB40; by similarity); rfng (Q6KFX9; by similarity); lfng (Q8JHF2; by similarity)
- Drosophila melanogaster (Fruit fly): fng (Q24342)
- Gallus gallus (Chicken): LFNG (O12971; by similarity); RFNG (O12972; by similarity)
- Homo sapiens (Human): MFNG (O00587; by similarity); LFNG (Q8NES3; curator inference; PMID:30531807); RFNG (Q9Y644; by similarity)
- Notophthalmus viridescens (Eastern newt) (Triturus viridescens): RFNG (Q9YHB3; by similarity)
- Pan troglodytes (Chimpanzee): MFNG (Q5IS64; by similarity)
- Rattus norvegicus (Rat): Lfng (Q924T4; by similarity); Rfng (Q9R1U9; by similarity)
- Xenopus laevis (African clawed frog): lfng (P79948; by similarity); rfng (P79949; by similarity)

Literature: PMID:10935626, PMID:10935637

Enzyme classification: EC 2.4.1.222, O-fucosylpeptide 3-beta-N-acetylglucosaminyltransferase
Gene Ontology function: GO:0033829 O-fucosylpeptide 3-beta-N-acetylglucosaminyltransferase activity
Cross-references: MetaCyc 2.4.1.222-RXN; KEGG R09296
Rhea entry RHEA:70531.
